Relations of Homo sapiens 7-Hydroxywarfarin in Comparative Toxicogenomics Database, through Pathway Commons

7-Hydroxywarfarin is produced from warfarin.